Organism: Homo sapiens
Category: Drug Action

Compounds and other labels in the diagram
Cocaine

Pathway: Cocaine Drug Metabolism Action Pathway (PW145008)